# CRD1, cardiolipin synthase (Saccharomyces cerevisiae S288c)

Lipid-related gene in the LIPID MAPS Proteome Database (LMP007034). Gene ID 851413. UniProt Q07560.

Synonyms: CLS1
EC Number: 2.7.8.-
Catalytic Activity: 2 Phosphatidylglycerol = diphosphatidylglycerol + glycerol.
Cofactor: Name=a divalent metal cation; Xref=ChEBI:CHEBI:60240; Note=Divalent metal ions.;
Function: Catalyzes the reversible phosphatidyl group transfer from one phosphatidylglycerol molecule to another to form cardiolipin (CL) (diphosphatidylglycerol) and glycerol.
Similarity: Belongs to the CDP-alcohol phosphatidyltransferase class-I family. {ECO:0000305}.
Subcellular Location: Mitochondrion inner membrane; Multi-pass membrane protein.
KEGG pathways: Glycerophospholipid metabolism; Metabolic pathways
GO function: cardiolipin synthase activity (IDA)
GO process: cellular ion homeostasis (IMP); lipid biosynthetic process (IDA); mitochondrial membrane organization (IMP); phospholipid biosynthetic process (IEA)
GO component: integral component of membrane (IEA); mitochondrial inner membrane (IEA)
Domains: CDP-alcohol phosphatidyltransferase